A lipid-related gene of Arabidopsis thaliana (LIPID MAPS Proteome Database).

Domains: LURP1-like domain; Tubby C-terminal-like domain

The entry described above is AT3G16900, hypothetical protein (Arabidopsis thaliana).